Type: protein
Organism: Homo sapiens

Curated causal relations that act on it:
- CAST (Calpastatin) down-regulates the activity of [this protein] by binding.
  Evidence (PMID 25969760; Homo sapiens, Alzheimer disease specific cell type): In addition to Ca2+, calpastatin has a key role in the regulation of calpain. Calpastatin, a heat-stable protein ranging from ~70 to ~140 kDa of apparent molecular weight depending on the cell type, is considered a specific endogenous inhibitor of calpains The calpastatin molecule contains four inhibitory units [75–77]. Each of these units binds to one calpain molecule [75–77]. Therefore, the ratio calpain/calpastatin plays a key role in the regulation of calpain activity [78–80]. The inhibitory effect of calpastatin requires Ca2+-dependent high-affinity binding to three sites of calpain

Regulated entity: CAPN3
Identifier: P20807
Protein name: Calpain-3